MACROD2
Organism: Homo sapiens
Identifier: A1Z1Q3
Protein name: ADP-ribose glycohydrolase MACROD2

Regulation collected from pathway and interaction resources:
ATM (Serine-protein kinase ATM) inhibits MACROD2 [SIGNOR; PMID 28069995]
AR (Androgen receptor) regulates transcription of MACROD2 [HTRIdb, JASPAR, ReMap, DoRothEA confidence C; PMID 20610535]
FOXA1 (Hepatocyte nuclear factor 3-alpha) regulates transcription of MACROD2 [PAZAR, ReMap, DoRothEA confidence B; PMID 21572391]
FOXP3 (Forkhead box protein P3) regulates transcription of MACROD2 [HTRIdb; PMID 20554955]

Intercellular roles and location: intracellular